Chorismate synthase (gene AROC, UniProt Q8DYU6, HMDBP12951); also called CS, 5-enolpyruvylshikimate-3-phosphate phospholyase

Organism: Streptococcus agalactiae 2603V/R
EC: 4.2.3.5
Specific function: Catalyzes the anti-1,4-elimination of the C-3 phosphate and the C-6 proR hydrogen from 5-enolpyruvylshikimate-3-phosphate (EPSP) to yield chorismate, which is the branch point compound that serves as the starting substrate for the three terminal pathways of aromatic amino acid biosynthesis. This reaction introduces a second double bond into the aromatic ring system.
Domains: Chorismate_synt (PF01264)

Associated metabolites
D-Erythrose

Pathways
Biosynthesis of amino acids (map01230); Biosynthesis of secondary metabolites (map01110); chorismate biosynthesis; Phenylalanine, tyrosine and tryptophan biosynthesis (map00400)

Gene Ontology
Biological process: cellular amino acid biosynthetic process; aromatic amino acid family biosynthetic process; chorismate biosynthetic process
Molecular function: chorismate synthase activity

References
PMID 12200547